Type: protein
Organism: Homo sapiens

Targets:
[this protein] down-regulates the activity of RAC1 as a GTPase-activating protein. PMID 32203420
[this protein] down-regulates the activity of RHOA as a GTPase-activating protein. PMID 32203420

Regulator: ARHGAP35
Identifier: Q9NRY4
Protein name: Rho GTPase-activating protein 35